DPH5 (SGD:S000004162)
Organism: Saccharomyces cerevisiae S288C
Type: Gene Ontology causal activity model

Annotated activities:
- DPH5 has diphthine methyl ester synthase activity [mutant phenotype: PMID 1508200]
- DPH5 acts in protein histidyl modification to diphthamide [mutant phenotype: PMID 1508200]
Other statements:
- DPH5 (located in cytoplasm) [high throughput direct assay: PMID 14562095]